Candidate Homo sapiens genes, from OCR of the figure and alias matching: MAPK4, ERF, MYC

Caption: Crosstalk between phytohormones with JA under abiotic stress conditions via different transcription factors. JA interacts with other phytohormones such as SA, ETH, ABA, GA, AUX, and CK in order to regulate plant abiotic stress. JA signaling inhibits SA by modulating mitogen activating protein kinase (MAPK4). Similarly, crosstalk of JA and ETH signaling pathway occurs through interaction of three TF’s viz ERF, JAZ, and MYC2 thereby regulating plant stress response. MYC2 also participates in crosstalk of JA and ABA signaling pathway. DELLA interacts with JAZ in absence of GA to release MYC thereby inhibiting JA biosynthesis and causing activation of MYC downstream genes. However, in the presence of GA, DELLA gets degraded so allowing JAZ-MYC interaction. COL, MYC2, and JAZ are the core components in the crosstalk of JA and AUX signaling pathways. JA mediated inhibition of CK signaling by MYC2 and AHP6 transcription factors. (AUX, auxin; SA, salicylic acid; ETH, ethylene; ABA, abscisic acid; GA, gibberellic acid; CK, cytokinin).
Paper: Role of Jasmonates, Calcium, and Glutathione in Plants to Combat Abiotic Stresses Through Precise Signaling Cascade. Saima Aslam, et al. Front Plant Sci. 2021;12:668029. PMC8340019, F4
Pathway figure: Jasmonates, Calcium, and Glutathione in Plants to Combat Abiotic Stresses Through Precise Signaling Cascade
